Fatty acid beta-oxidation in Bacillus subtilis (strain 168)

Class: Lipid metabolism

Member: Acyl-CoA dehydrogenase, gene acdA (BSU37170), UniProt P45867, EC 1.3.99.-
  a 2,3-saturated acyl-CoA + A = a 2,3-dehydroacyl-CoA + AH2 [RHEA:48608]
  Cofactors: FAD
Member: 3-ketoacyl-CoA thiolase, gene fadA (BSU32830), UniProt O32177, EC 2.3.1.16
  an acyl-CoA + acetyl-CoA = a 3-oxoacyl-CoA + CoA [RHEA:21564]
  Function: Involved in the degradation of long-chain fatty acids.
Member: Probable enoyl-CoA hydratase, gene fadB (BSU28540), UniProt P94549, EC 4.2.1.17
  a (3S)-3-hydroxyacyl-CoA = a (2E)-enoyl-CoA + H2O [RHEA:16105]
  a 4-saturated-(3S)-3-hydroxyacyl-CoA = a (3E)-enoyl-CoA + H2O [RHEA:20724]
  Function: Involved in the degradation of long-chain fatty acids.
Member: Probable acyl-CoA dehydrogenase, gene fadE (BSU32820), UniProt O32176, EC 1.3.99.-
  a 2,3-saturated acyl-CoA + A = a 2,3-dehydroacyl-CoA + AH2 [RHEA:48608]
  Cofactors: FAD
Member: Probable 2,4-dienoyl-CoA reductase [(2E)-enoyl-CoA-producing], gene fadH (BSU14060), UniProt O34717, EC 1.3.1.34
  a 4,5-saturated-(2E)-enoyl-CoA + NADP(+) = a (2E,4E)-dienoyl-CoA + NADPH + H(+) [RHEA:12136]
  a (2E,4Z)-dienoyl-CoA + NADPH + H(+) = a 4,5-saturated-(2E)-enoyl-CoA + NADP(+) [RHEA:45232]
  Function: Auxiliary enzyme of beta-oxidation. It participates in the metabolism of unsaturated fatty enoyl-CoA esters having double bonds in both even- and odd-numbered positions. Catalyzes the NADP-dependent reduction of 2,4-dienoyl-CoA to yield trans-3-enoyl-CoA (By similarity).
Member: Probable 3-hydroxyacyl-CoA dehydrogenase, gene fadN (BSU32840), UniProt O32178, EC 1.1.1.35
  a (3S)-3-hydroxyacyl-CoA + NAD(+) = a 3-oxoacyl-CoA + NADH + H(+) [RHEA:22432]
  Function: Involved in the degradation of long-chain fatty acids.
Member: Long-chain-fatty-acid--CoA ligase, gene lcfB (BSU10270), UniProt O07610, EC 6.2.1.3
  a long-chain fatty acid + ATP + CoA = a long-chain fatty acyl-CoA + AMP + diphosphate [RHEA:15421]
  Function: Involved in the degradation of long-chain fatty acids.
